Tetrahydrofolate interconversion in Shewanella denitrificans (strain OS217 / ATCC BAA-1090 / DSM 15013)

Class: One-carbon metabolism

Member: Bifunctional protein FolD, gene folD (Sden_2497), UniProt Q12L99, EC 1.5.1.5, 3.5.4.9
  (6R)-5,10-methylene-5,6,7,8-tetrahydrofolate + NADP(+) = (6R)-5,10-methenyltetrahydrofolate + NADPH [RHEA:22812]
  (6R)-5,10-methenyltetrahydrofolate + H2O = (6R)-10-formyltetrahydrofolate + H(+) [RHEA:23700]
  Function: Catalyzes the oxidation of 5,10-methylenetetrahydrofolate to 5,10-methenyltetrahydrofolate and then the hydrolysis of 5,10-methenyltetrahydrofolate to 10-formyltetrahydrofolate.
  Evidence for the pathway: by sequence model
Member: Serine hydroxymethyltransferase, gene glyA (Sden_1142), UniProt Q12Q48, EC 2.1.2.1
  (6R)-5,10-methylene-5,6,7,8-tetrahydrofolate + glycine + H2O = (6S)-5,6,7,8-tetrahydrofolate + L-serine [RHEA:15481]
  Cofactors: pyridoxal 5'-phosphate
  Location: Cytoplasm
  Evidence for the pathway: by sequence model
